RPT6 (SGD:S000003016)
GO-CAM causal activity model. Organism: Saccharomyces cerevisiae S288C.

Annotated activities:
- RPT6 acts in proteasome regulatory particle assembly [mutant phenotype: PMID 19412160]
- RPT6 acts in nucleotide-excision repair [genetic interaction: PMID 11410533]
- RPT6 acts in positive regulation of RNA polymerase II transcription preinitiation complex assembly [genetic interaction: PMID 16269334]
- RPT6 acts in proteasome-mediated ubiquitin-dependent protein catabolic process [physical interaction: PMID 10688918]
- RPT6 acts in nonfunctional rRNA decay [mutant phenotype: PMID 22505030]
- RPT6 acts in chromatin remodeling [mutant phenotype: PMID 20855529]
- RPT6 acts in positive regulation of transcription elongation by RNA polymerase II [mutant phenotype: PMID 11389845]
- RPT6 has protein domain specific binding [direct assay: PMID 7870180]
- RPT6 has ubiquitin protein ligase binding; input UFD4 [physical interaction: PMID 12447385]
- RPT6 has ubiquitin protein ligase binding; input UBR1 [physical interaction: PMID 10688918]
Other statements:
- RPT6 (located in nucleus) [direct assay: PMID 10419517]
- RPT6 (located in proteasome storage granule) [direct assay: PMID 18504300]
- RPT6 (part of proteasome regulatory particle, base subcomplex) [direct assay: PMID 11742986]